Liraglutide
organism not stated, Comparative Toxicogenomics Database, MeSH D000069450

Interactions in context:
- Liraglutide binds to and affects the activity of GLP1R protein (PMID 20518802)
- Liraglutide binds to and results in increased activity of GLP1R protein (PMID 23354098)
